Disease: Proteus syndrome
KEGG disease H02119
Category: Congenital malformation

Proteus syndrome (PS) is a generally severe but highly variable disorder caused by an activating AKT1 mutation. The diagnosis of PS requires fulfillment of three general criteria: sporadic occurrence, mosaic distribution of lesions, and a progressive course in addition to various specific criteria. These specific manifestations include, but are not limited to, cerebriform connective tissue nevus, linear epidermal nevus, asymmetric, disproportionate overgrowth, dysregulated adipose tissue, vascular malformations, and lung cysts.

Genes:
  AKT1 (AKT serine/threonine kinase 1)

Pathways:
  PI3K-Akt signaling pathway (hsa04151)

Networks:
  PI3K signaling (nt06530)

Classification:
  Human diseases in ICD-11 classification > 20 Developmental anomalies > Multiple developmental anomalies or syndromes > LD2C  Overgrowth syndromes
  Pathway-based classification of diseases > Signal transduction > nt06530  PI3K signaling

Comment:
  See also H00539 and H01222.

Cross-references:
  ICD-11: LD2C
  MeSH: D016715
  OMIM: 176920

References:
  Wiedemann HR et al. The proteus syndrome. Partial gigantism of the hands and/or feet, nevi, hemihypertrophy, subcutaneous tumors, macrocephaly or other skull anomalies and possible accelerated growth and visceral affections. Eur J Pediatr 140:5-12 (1983) PMID:6873112
  Akgumus G et al. Overgrowth Syndromes Caused by Somatic Variants in the Phosphatidylinositol 3-Kinase/AKT/Mammalian Target of Rapamycin Pathway. J Mol Diagn 19:487-497 (2017) doi:10.1016/j.jmoldx.2017.04.001
  Turner JT et al. Reassessment of the Proteus syndrome literature: application of diagnostic criteria to published cases. Am J Med Genet A 130A:111-22 (2004) doi:10.1002/ajmg.a.30327
  Cohen MM Jr. Proteus syndrome review: molecular, clinical, and pathologic features. Clin Genet 85:111-9 (2014) doi:10.1111/cge.12266
  Lindhurst MJ et al. A mosaic activating mutation in AKT1 associated with the Proteus syndrome. N Engl J Med 365:611-9 (2011) doi:10.1056/NEJMoa1104017
